Possible Homo sapiens genes, matched automatically to the figure's text: RHO, CIT, ARHGEF1, PKN1, RHPN2, DIAPH1, PFN1, RTKN, PIK3R2, ROCK1, ROCK2, MYBPH, MAPK10, ARHGDIB, ARHGDIG, CDC42, TNK2, LIMK1, WASL, WAS, RPS6KB1, PIK3CA, PAK3, IQGAP1, CFL1, MAP3K4, PIK3CB, IQGAP2, CFL2, PIK3CD
Possible Mus musculus genes, matched automatically to the figure's text: Gna13, Rho, Cit, Arhgef1, Pkn1, Rhpn2, Rhoa, Diaph1, Pfn1, Rtkn, Pik3r2, Rock1, Rock2, Mybph, Mapk10, Arhgdib, Arhgdig, Cdc42, Tnk2, Limk1, Wasl, Was, Rps6kb1, Pik3ca, Pak3, Iqgap1, Cfl1, Map3k4, Pik3cb, Iqgap2, Cfl2, Pik3cd

Caption: Signaling Pathway of Rho Guanine Nucleotide Exchange FactorImportant functions of this pathway involve antiapoptotic actions and regulation of actin-myosin interaction.
Paper: Transcriptomic Analysis Identifies the Effect of Beta-Blocking Agents on a Molecular Pathway of Contraction in the Heart and Predicts Response to Therapy. Bettina Heidecker, et al. JACC Basic Transl Sci. 2016 Apr;1(3):107-121. PMC6113163, F4
Pathway figure: Signaling Pathway of Rho Guanine Nucleotide Exchange FactorImportant functions of this pathway involve antiapoptotic actions and regulation of actin-myosin interaction
